ulecaciclib
Type: synthetic organic

Targets:
cyclin dependent kinase 4 [CDK4] (inhibitor, inhibition; pKi 8.5; human; PMID 28156111)
cyclin dependent kinase 6 [CDK6] (inhibitor, inhibition; pKi 7.8; human; PMID 28156111)